vps39 (ZFIN:ZDB-GENE-080530-2)
Organism: Danio rerio
Type: Gene Ontology causal activity model

Annotated activities:
- vps39 acts causally upstream of or within vesicle-mediated transport [mutant phenotype: PMID 18077594]
- vps39 acts causally upstream of or within eye development [mutant phenotype: PMID 18077594]
- vps39 acts causally upstream of or within developmental pigmentation [mutant phenotype: PMID 18077594]